Menaquinone biosynthesis in Mycobacterium leprae (strain TN)

Class: Quinol/quinone metabolism

Member: o-succinylbenzoate synthase, gene menC (ML2268), UniProt Q9CBB2, EC 4.2.1.113
  (1R,6R)-6-hydroxy-2-succinyl-cyclohexa-2,4-diene-1-carboxylate = 2-succinylbenzoate + H2O [RHEA:10196]
  Cofactors: a divalent metal cation
  Evidence for the pathway: by sequence model
Member: 2-succinyl-5-enolpyruvyl-6-hydroxy-3-cyclohexene-1-carboxylate synthase, gene menD (ML2270), UniProt Q9CBB0, EC 2.2.1.9
  isochorismate + 2-oxoglutarate + H(+) = 5-enolpyruvoyl-6-hydroxy-2-succinyl-cyclohex-3-ene-1-carboxylate + CO2 [RHEA:25593]
  Cofactors: Mg(2+), Mn(2+), thiamine diphosphate
  Function: Catalyzes the thiamine diphosphate-dependent decarboxylation of 2-oxoglutarate and the subsequent addition of the resulting succinic semialdehyde-thiamine pyrophosphate anion to isochorismate to yield 2-succinyl-5-enolpyruvyl-6-hydroxy-3-cyclohexene-1-carboxylate (SEPHCHC).
  Evidence for the pathway: by sequence model

Sub-pathway: menaquinol from 1,4-dihydroxy-2-naphthoate
Step 1 of 2: 1,4-dihydroxy-2-naphthoate octaprenyltransferase, gene menA (ML2406), UniProt O07134, EC 2.5.1.74
  an all-trans-polyprenyl diphosphate + 1,4-dihydroxy-2-naphthoate + H(+) = a 2-demethylmenaquinol + CO2 + diphosphate [RHEA:26478]
  Location: Cell membrane; Multi-pass membrane protein
  Evidence for the pathway: by sequence model
Step 2 of 2: Demethylmenaquinone methyltransferase, gene menG (ML2273), UniProt Q9CBA8, EC 2.1.1.163
  a 2-demethylmenaquinol + S-adenosyl-L-methionine = a menaquinol + S-adenosyl-L-homocysteine + H(+) [RHEA:42640]
  Function: Methyltransferase required for the conversion of demethylmenaquinol (DMKH2) to menaquinol (MKH2).
  Evidence for the pathway: by sequence model
